PLCD3 (Homo sapiens): relations recorded in Recon X
These relations were computed from reaction records, so a cited paper may support only one of the underlying steps.

PLCD3 catalyses a step that follows the step catalysed by CDIPT [PMID 1644792, 2167438, 2425833, 7607669, 7612006, 7633416 and 17 more]; INPP5B [PMID 1644792, 2167438, 7607669, 7612006, 7633416, 7721860 and 20 more]; INPP5E [PMID 1644792, 2167438, 7607669, 7612006, 7633416, 7721860 and 20 more]; OCRL [PMID 1644792, 2167438, 7607669, 7612006, 7633416, 7721860 and 20 more]; PI4K2A [PMID 164238, 1644792, 2167438, 7607669, 7612006, 7633416 and 22 more]; PI4KB [PMID 164238, 1644792, 2167438, 7607669, 7612006, 7633416 and 22 more]; PIP4K2A [PMID 164238, 1333955, 1644792, 2167438, 2538472, 2550068 and 38 more]; PIP4K2B [PMID 164238, 1333955, 1644792, 2167438, 2550068, 2841328 and 37 more]; PIP4K2C [PMID 164238, 1333955, 1644792, 2167438, 2550068, 2841328 and 37 more]; PIP5K1A [PMID 164238, 1333955, 1644792, 2167438, 2170402, 2550068 and 47 more]; PIP5K1B [PMID 164238, 1333955, 1644792, 2167438, 2550068, 2841328 and 47 more]; PIP5K1C [PMID 164238, 1333955, 1644792, 2167438, 2550068, 2841328 and 47 more]; PLD2 [PMID 1644792, 2167438, 3135804, 7607669, 7612006, 7633416 and 17 more]; SYNJ1 [PMID 1644792, 2167438, 7607669, 7612006, 7633416, 7721860 and 20 more]; SYNJ2 [PMID 1644792, 2167438, 7607669, 7612006, 7633416, 7721860 and 20 more].
PLCD3 catalyses a step that precedes the step catalysed by CEPT1 [PMID 1644792, 2167438, 7607669, 7612006, 7633416, 7789993 and 17 more]; CHPT1 [PMID 1644792, 2167438, 7607669, 7612006, 7633416, 7789993 and 16 more]; DGAT1 [PMID 1644792, 2167438, 7607669, 7612006, 7633416, 7789993 and 17 more]; DGAT2 [PMID 1644792, 2167438, 7607669, 7612006, 7633416, 7789993 and 17 more]; DGKA [PMID 1333955, 1644792, 2167438, 2175712, 2550068, 2841328 and 32 more]; DGKB [PMID 1333955, 1644792, 2167438, 2175712, 2550068, 2841328 and 32 more]; DGKD [PMID 1333955, 1644792, 2167438, 2175712, 2550068, 2841328 and 32 more]; DGKG [PMID 1333955, 1644792, 2167438, 2175712, 2550068, 2841328 and 32 more]; DGKH [PMID 1333955, 1644792, 2167438, 2175712, 2550068, 2841328 and 32 more]; DGKI [PMID 1333955, 1644792, 2167438, 2175712, 2550068, 2841328 and 32 more]; DGKQ [PMID 1333955, 1644792, 2167438, 2175712, 2550068, 2841328 and 32 more]; DGKZ [PMID 1333955, 1644792, 2167438, 2175712, 2550068, 2841328 and 32 more]; IMPA1 [PMID 1377913, 1644792, 2167438, 2906139, 7607669, 7612006 and 19 more]; IMPA2 [PMID 1377913, 1644792, 2167438, 2906139, 7607669, 7612006 and 19 more]; INPP1 [PMID 1644792, 2167438, 2906139, 7607669, 7612006, 7633416 and 18 more]; INPP5A [PMID 1333955, 1644792, 1718960, 2167438, 2550068, 2841328 and 44 more]; INPP5B [PMID 1333955, 1644792, 1718960, 2167438, 2550068, 2841328 and 43 more]; INPP5D [PMID 1644792, 2167438, 2906139, 7607669, 7612006, 7633416 and 27 more]; INPP5E [PMID 1644792, 2167438, 2906139, 7607669, 7612006, 7633416 and 27 more]; INPPL1 [PMID 1644792, 2167438, 2906139, 7607669, 7612006, 7633416 and 27 more]; ITPKA [PMID 1333955, 1644792, 1654894, 2167438, 2550068, 2841328 and 33 more]; ITPKC [PMID 1333955, 1644792, 1654894, 2167438, 2550068, 2841328 and 32 more]; LPL [PMID 1644792, 1969408, 2167438, 7607669, 7612006, 7633416 and 17 more]; SELENOI [PMID 1644792, 2167438, 7607669, 7612006, 7633416, 7789993 and 17 more]; SYNJ1 [PMID 1333955, 1644792, 1718960, 2167438, 2550068, 2841328 and 44 more].
PLCD3 controls consumption of 1-phosphatidyl-1D-myo-inositol 4,5-bisphosphate [PMID 1644792, 2167438, 7607669, 7612006, 7633416, 7789993 and 16 more]; 1-phosphatidyl-1D-myo-inositol 4-phosphate(3-) [PMID 1644792, 2167438, 7607669, 7612006, 7633416, 7789993 and 16 more]; 1-phosphatidyl-1D-myo-inositol(1-) [PMID 1644792, 2167438, 7607669, 7612006, 7633416, 7789993 and 16 more].
PLCD3 controls production of 1D-myo-inositol 1,4,5-trisphosphate(6-) [PMID 1333955, 1644792, 2167438, 2550068, 2841328, 7607669 and 28 more]; 1D-myo-inositol 1,4-bisphosphate(4-) [PMID 1644792, 2167438, 7607669, 7612006, 7633416, 7789993 and 16 more]; 1D-myo-inositol 1-phosphate(2-) [PMID 1644792, 2167438, 7607669, 7612006, 7633416, 7789993 and 16 more]; diglyceride [PMID 1644792, 2167438, 7607669, 7612006, 7633416, 7789993 and 16 more].